# Hyperemia
Organism: Homo sapiens
Source: DisGeNet, disease

Members (13):
ADA, ADCYAP1, ADIPOQ, ADRB1, AGT, BDKRB2, CAT, IL1B, KNG1, LIPC, NOS2, PTGS2, TAC1